A drug group

Class:
Anti-allergic agent
DG01557  Histamine receptor antagonist
DG01482  Histamine receptor H1 antagonist

This drug group is Hydroxyzine.
KEGG drug group DG00912

Members:
D08054  Hydroxyzine (INN)
D00672  Hydroxyzine hydrochloride (JP18/USP)  <JP/US>
D01096  Hydroxyzine pamoate (JP18/USP)  <JP/US>

Comment:
ATC code: N05BB01
